Organism: Homo sapiens

Complexes listed under this subunit:
1. [this subunit] x4 [PDB; PDB:6jfl, PDB:6jfm]

Subunit: MFN2